Curated chemical-gene interactions, Comparative Toxicogenomics Database
Organism: Mus musculus

The compound results in increased expression of protein:
- Cdkn1a, Trp53 (PMID 25230394)

The compound results in increased expression of mRNA:
- Cyp1a1, Nqo1 (PMID 25230394)

Interactions in context:
- SULT1A1 gene mutant form results in decreased metabolism of the compound (PMID 27557898)

Effects on cell and tissue processes:
- the compound results in increased cell death, in Hepatocytes, Cells, Cultured (PMID 30714215)
- the compound results in decreased cell population proliferation, in Embryonic Stem Cells, Cells, Cultured (PMID 25230394)
- the compound results in increased DNA modification, in Kidney (PMID 27557898)
- the compound results in increased DNA modification, in Liver (PMID 27557898)
- the compound results in increased DNA modification, in Urinary Bladder (PMID 27557898)
- the compound results in increased DNA modification, in Lung (PMID 27557898)
- the compound results in increased DNA modification, in Stomach (PMID 27557898)
- the compound results in increased DNA modification, in Intestine, Small (PMID 27557898)
- the compound results in increased DNA modification, in Colon (PMID 27557898)
- the compound results in increased DNA modification, in Spleen (PMID 27557898)
- the compound results in increased DNA modification, in Hepatocytes, Cells, Cultured (PMID 30714215)
- Phosphoadenosine Phosphosulfate promotes the reaction [the compound results in increased DNA modification], in Liver (PMID 27557898)
- [SULT1A1 gene mutant form results in decreased metabolism of the compound] which results in decreased DNA modification, in Liver (PMID 27557898)

Compound: 3-nitrobenzanthrone (MeSH C117220)
